MNXR101786: Mycolic-Acid-Condensation

Reaction: CO2 (MNXM13) + CoA (MNXM727276) + AMP (MNXM728294) + Keto mycolate (2 cyclopropanated rings) (MNXM7466) = Carboxy hexacosanoyl-CoA (MNXM2219) + Cyclopropanated keto-meroacid AMP (2 cyclopropane rings) (MNXM7222) + 2 H2O (WATER)
Not balanced or not checked.

The same reaction in each source database:
- BiGG MYCON3: AMP C10H12N5O7P + CO2 CO2 + Coenzyme A + 2 H+ + Keto mycolate (2 cyclopropanated rings) = 2 H2O H2O + Carboxy hexacosanoyl-CoA + Cyclopropanated keto-meroacid AMP (2 cyclopropane rings)
- ModelSEED rxn10637 (Mycolic-Acid-Condensation; MYCON3; Mycolic Acid Condensation): 2 H2O + carboxy hexacosanoyl-CoA + cyclopropanated keto-meroacid AMP (2 cyclopropane rings) = CoA + CO2 + AMP + 2 H+ + keto mycolate (2 cyclopropanated rings)
